Organisms with evidence: Staphylococcus aureus
Source: MetaCyc
The source copy stores no step order; order and directions below are inferred from shared metabolites.

Reactions in order:
1. protoheme + 5 reduced unknown electron carrier + 4 oxygen + 2 H+ => δ-staphylobilin + Fe2+ + formaldehyde + 5 oxidized unknown electron carrier + 4 H2O (EC 1.14.99.48)
   enzyme: heme oxygenase (δ-staphylobilin-producing) [Staphylococcus aureus], encoded by isdG (SA0983), isdI (SA0160)
2. protoheme + 5 reduced unknown electron carrier + 4 oxygen + 2 H+ => β-staphylobilin + Fe2+ + formaldehyde + 5 oxidized unknown electron carrier + 4 H2O (EC 1.14.99.48)
   enzyme: heme oxygenase (β-staphylobilin-producing) [Staphylococcus aureus], encoded by isdG (SA0983), isdI (SA0160)

Genes (2): isdG, isdI

The pathway described above is: heme degradation VI

Identifier: PWY-7847
Pathway class: Heme Degradation
Expected taxonomic range: Bacteria
